Protein: RAD17 (RAD17 checkpoint clamp loader component)
Organism: Homo sapiens
Source: PhosphoSitePlus regulatory sites
Protein type: Cell cycle regulation
UniProt: O75943

Modified sites with a known effect (9):
- S359 phosphorylation: RPRKKGMsLKSDAVL | function: molecular association, regulation | protein binding: RAD1 (induced) | PMID 29902452
- S362 phosphorylation: KKGMSLKsDAVLSKS | function: molecular association, regulation | protein binding: RAD1 (induced) | PMID 29902452
- S367 phosphorylation: LKSDAVLsKSKRRKK | function: molecular association, regulation | protein binding: RAD1 (induced) | PMID 29902452
- T633 phosphorylation: EESLGEPtQATVPET | function: molecular association, regulation; phosphorylation | process: carcinogenesis, induced; DNA repair, induced; signaling pathway regulation | protein binding: NBS1 (induced) | note: Phosphorylated RAD17 at T633 but not the T633A mutant, restores phosphorylation of ATM, CHK2 and NBS1. | PMID 24534091
- S646 phosphorylation: ETWSLPLsQNSASEL | function: molecular association, regulation; phosphorylation | process: cell cycle regulation; cell growth, altered | protein binding: RAD1 (induced); SMG7 (induced); claspin (induced) | PMID 11418864; 11687627; 16885023; 33820915
- S656 phosphorylation: SASELPAsQPQPFSA | function: protein stabilization; molecular association, regulation; phosphorylation | process: cell cycle regulation; cell growth, altered | protein binding: RAD1 (induced); claspin (induced) | PMID 11418864; 11687627; 16885023; 24876101; 26960975
- Y676 phosphorylation: ENIIIEDyESDGT__ | function: molecular association, regulation; phosphorylation | protein binding: RAD1 (induced) | note: induces phosphorylation of other sites | PMID 31353086
- S678 phosphorylation: IIIEDYEsDGT____ | function: molecular association, regulation; phosphorylation | protein binding: RAD1 (induced) | note: induces phosphorylation of other sites | PMID 29902452; 31353086
- T681 phosphorylation: EDYESDGt_______ | function: molecular association, regulation; phosphorylation | protein binding: RAD1 (induced) | note: induces phosphorylation of other sites | PMID 31353086
